Arsenate reductase (arsC, UniProt P0AB96)

Organism: Escherichia coli K-12
EC: 1.20.4.1

Function
Involved in arsenate reductase (glutaredoxin) activity. Reduction of arsenate [As(V)] to arsenite [As(III)]. This protein expands the substrate specificity of ArsAB pump which can extrude arsenite and antimonite to allow for arsenate pumping and resistance.

Reactions it takes part in
arsenate reductase => Arsenate reductase